MNXR149891: flavanone,NADPH:oxygen oxidoreductase

Reaction: H(+) (MNXM1) + (2S)-flavanone (MNXM730001) + O2 (MNXM735438) + NADPH (MNXM738702) = NADP(+) (MNXM5) + 3'-hydroxyflavanone (MNXM736021) + H2O (WATER)
Mass and charge balanced.
EC numbers: 1.14.13.88 (Transferred entry: 1.14.14.81)

The same reaction in each source database:
- ModelSEED rxn05097 (flavanone,NADPH:oxygen oxidoreductase; R07369): NADPH + O2 + H+ + Flavanone = H2O + NADP + 3'-Hydroxyflavanone
- ModelSEED rxn15676 (flavanone,NADPH:oxygen oxidoreductase; R07369): NADPH + O2 + H+ + (2S)-Flavanone = H2O + NADP + 3'-Hydroxyflavanone
